Carbachol
Gallus gallus, Comparative Toxicogenomics Database, MeSH D002217

Carbachol results in increased activity of protein:
- ACHE (PMID 36098822)

Interactions in context:
- Carbachol binds to and results in increased activity of [CHRNA2 protein binds to CHRNA5 protein binds to CHRNB2 protein] (PMID 10908297)
- Carbachol binds to and results in increased activity of [CHRNA4 protein binds to CHRNB2 protein] (PMID 10908297)

Effects on cell and tissue processes:
- Carbachol results in increased developmental growth, in Embryo, Nonmammalian (PMID 36098822)
- [Carbachol results in increased developmental growth] which results in decreased developmental process, in Embryo, Nonmammalian (PMID 36098822)
- Carbachol affects embryo development, in Embryo, Nonmammalian (PMID 36098822)
- Carbachol results in decreased neural tube closure, in Embryo, Nonmammalian, Neural Tube (PMID 36098822)
- alpha-elapitoxin-Pc1, Pseudechis colletti inhibits the reaction [Carbachol results in increased skeletal muscle contraction], in Back, Muscle, Skeletal (PMID 23545348)
- Carbachol results in increased skeletal muscle contraction, in Back, Muscle, Skeletal (PMID 23545348)
